Data on one enzyme class from the literature (BRENDA) (part 7 of 11)
Reaction: (S)-malate + NAD+ = oxaloacetate + NADH + H+

Matsuda, T.; Takahashi-Yanaga, F.; Yoshihara, T.; Maenaka, K.; Watanabe, Y.; Miwa, Y.; Morimoto, S.; Kubohara, Y.; Hirata, M.; Sasaguri, T. Dictyostelium differentiation-inducing factor-1 binds to mitochondrial malate dehydrogenase and inhibits its activity (2010), J. Pharmacol. Sci., 112, 320-326.
Organisms: Homo sapiens
Natural substrates and products: (S)-malate + NAD+ <=> oxaloacetate + NADH + H+
Cofactors: NAD+; NADH
Inhibitors (-): 1-(3,5-dichloro-2,6-dihydroxy-4-methoxyphenyl)hexan-1-one (i.e. differentiation-inducing factor DIF-1, a morphogen secreted from Dictyostelium discoideum, inhibits proliferation of several cancer cells via suppression of the Wnt/beta -catenin signaling pathway, specifically to mMDH and inhibits its activity, no binding of cytosolic MDH, overview); 2-methoxy-1-(3,5-dichloro-2,6-dihydroxy-4-methoxyphenyl)hexan-1-one (i.e. differentiation-inducing factor 2-MIDIF-1, a morphogen secreted from Dictyostelium discoideum, inhibits proliferation of several cancer cells via suppression of the Wnt/beta -catenin signaling pathway, binds specifically to mMDH and inhibits its activity, no binding of cytosolic MDH, overview); differentiation-inducing factors DIF-3, i.e. 1-(3-chloro-2,6-dihydroxy-4-methoxyphenyl)hexan-1-one, and 6-MIDIF-3, a 6-methoxy isomer of DIF-3, bind spefically to mMDH, but do not inhibit the enzyme activity, no binding of cytosolic MDH
Function: physiological function (MDH is an essential enzyme in the tricarboxylic acid cycle. Inhibition of mMDH activity affects cell energy production, probably leading to the inhibition of proliferation. Inhibition of mMDH activity by DIF-1 and 2-MIDIF-1 can be one of the mechanisms to induce anti-proliferative effects, independent of the inhibition of the Wnt/beta-catenin signaling pathway)
Localisation: cytosol (cytosolic MDH isozyme); mitochondrion (isozyme mMDH)
Source tissue: HeLa cell
pH optimum: 7.4 (assay at)
Temperature optimum: 25 °C (assay at)

Yao, Y.X.; Li, M.; Zhai, H.; You, C.X.; Hao, Y.J. Isolation and characterization of an apple cytosolic malate dehydrogenase gene reveal its function in malate synthesis (2011), J. Plant Physiol., 168, 474-480.
Organisms: Malus domestica
Natural substrates and products: (S)-malate + NAD+ <=> oxaloacetate + NADH + H+
Cofactors: NAD+; NADH
KM: 0.19 mM for (S)-malate (pH 7.5, 30°C); 0.19 mM for (S)-malate (pH 7.9, 25°C); 0.405 mM for oxaloacetate (pH 7.8, 30°C); 1.4 mM for NADH (pH 7.8, 30°C); 3.32 mM for NAD+ (pH 7.5, 30°C); 3.32 mM for NAD+ (pH 7.9, 25°C)
kcat: 2.54 s-1 for NAD+ (pH 7.5, 30°C); 3.21 s-1 for NAD+ (pH 7.9, 25°C); 8.4 s-1 for (S)-malate (pH 7.9, 25°C); 9.91 s-1 for (S)-malate (pH 7.5, 30°C); 609.5 s-1 for NADH (pH 7.8, 30°C); 4553 s-1 for oxaloacetate (pH 7.8, 30°C)
kcat/KM: 0.765 mM-1 s-1 for NAD+ (pH 7.9, 25°C); 0.77 mM-1 s-1 for NAD+ (pH 7.5, 30°C); 44.26 mM-1 s-1 for (S)-malate (pH 7.5, 30°C); 44.26 mM-1 s-1 for (S)-malate (pH 7.9, 25°C); 435.4 mM-1 s-1 for NADH (pH 7.8, 30°C); 11240 mM-1 s-1 for oxaloacetate (pH 7.8, 30°C)
Function: physiological function (cyMDH is an enzyme crucial for malate synthesis in the cytosol. Involvement of MdcyMDH directly in malate synthesis and indirectly in malate accumulation through the regulation of genes/enzymes associated with malate degradation and transportation, gluconeogenesis and the tricarboxylic acid cycle.); physiological function (cytosolic NAD-dependent malate dehydrogenase is an enzyme crucial for malate synthesis in the cytosol)
Localisation: cytoplasm; cytosol (cytosolic malate dehydrogenase isozyme); subcellular localization analysis, overview; plasma membrane; plasma membrane (cytosolic malate dehydrogenase isozyme)
Source tissue: fruit (expression level of MdcyMDH is positively correlated with MDH activity throughout fruit development, but not with malate content, especially in the ripening apple fruit); fruit (enzyme expression throughout fruit development)
Variants: MdcyMDH overexpression contributed to malate accumulation in the apple callus and tomato
pH optimum: 7.5 (assay at, malate oxidation); 7.8 (assay at, oxaloacetate reduction); 7.8 (assay at, oxaloacetate reduction reaction); 7.9 (assay at, malate oxidation reaction)
Temperature optimum: 25 °C (assay at, malate oxidation reaction); 30 °C (assay at); 30 °C (assay at, oxaloacetate reduction reaction)
Cloning: DNA and amino acid sequence determination and analysis, real-time quantitative RT-PCR expression analysis, recombinant ectopic expression in Solanum lycopersicum; gene MdcyMDH, DNA and amino acid sequence determination and analysis, genetic organization, expression analysis, overview. MdcyMDH gene, driven by theCaMV35S promoter, is introduced into tomato to evaluate the ex planta function of MdcyMDH ectopic expression on fruit acidity. MdcyMDH transcripts are detected in both fruits and functional leaves

Keighron, J.D.; Keating, C.D. Enzyme:nanoparticle bioconjugates with two sequential enzymes: stoichiometry and activity of malate dehydrogenase and citrate synthase on Au nanoparticles (2010), Langmuir, 26, 18992-19000.
Organisms: Sus scrofa
Natural substrates and products: (S)-malate + NAD+ <=> oxaloacetate + NADH + H+
Cofactors: NAD+; NADH
KM: 0.02 mM for oxaloacetate (pH 8.1, 22°C); 0.3 mM for (S)-malate (pH 8.1, 22°C)
kcat: 18 s-1 for (S)-malate (pH 8.1, 22°C); 377 s-1 for oxaloacetate (pH 8.1, 22°C)
Specific activity: 182 µmol/min/mg (pH 8.1, 22°C, specific activity of free and conjugated enzymes prepared at 300:1 solution enzyme:Au ratio)
Source tissue: commercial preparation; heart
Variants: adsorption of the enzyme in 30 nm diameter Au nanoparticles for synthesis of bioconjugates, MDH:Au stoichiometry and kinetic parameters determined for MDH:Au, citrate synthase CS:Au, and three types of dual-activity MDH/CS:Au bioconjugates, method development, overview. The number of enzyme molecules adsorbed per particle is dependent upon the enzyme concentration in solution, with multilayers forming at high enzyme:Au solution ratios. The specific activity of adsorbed enzyme increases with increasing number adsorbed per particle for CS:Au, but is less sensitive to stoichiometry for MDH:Au
pH optimum: 8.1 (assay at, oxidation and reduction)
Temperature optimum: 22 °C (assay at room temperature, oxidation and reduction)

Yao, Y.X.; Dong, Q.L.; Zhai, H.; You, C.X.; Hao, Y.J. The functions of an apple cytosolic malate dehydrogenase gene in growth and tolerance to cold and salt stresses (2011), Plant Physiol. Biochem., 49, 257-264.
Organisms: Malus domestica
Natural substrates and products: (S)-malate + NAD+ <=> oxaloacetate + NADH + H+
Cofactors: NAD+; NADH
Inhibitors (-): cyMDH is sensitive to cold and salt stresses
Function: physiological function (cyMDH is an enzyme crucial for malic acid synthesis in the cytosol. Role of the apple cyMDH gene in growth and tolerance to cold and salt stresses. cyMDH was sensitive to cold and salt stresses. cyMDH overexpression favourably contributes to cell and plant growth and confers stress tolerance in the apple)
Expression: down-regulated (cyMDH expression is suppressed by cold and salt stresses, quantitative expression analysis, overview)
Localisation: cytosol (cytosolic NAD-dependent MDH isozyme)
Source tissue: cell suspension culture; fruit; MdcyMDH transcripts are highly accumulated in vigorously growing apple tissues, organs and suspension cells
Variants: MdcyMDH overexpression favourably contributes to cell and plant growth and confers stress tolerance both in the apple callus and tomato
Cloning: gene cyMDH, expression in sense and antisense orientation in Solanum lycopersicum cv. Tianjinbaiguo leaves and Malus domesrtica callus tissue using the Agrobacterium strain LBA4404 transfection method, expression patterns analysis with real-time quantitative PCR, overview

Tomaz, T.; Bagard, M.; Pracharoenwattana, I.; Linden, P.; Lee, C.P.; Carroll, A.J.; Stroeher, E.; Smith, S.M.; Gardestroem, P.; Millar, A.H. Mitochondrial malate dehydrogenase lowers leaf respiration and alters photorespiration and plant growth in Arabidopsis (2010), Plant Physiol., 154, 1143-1157.
Organisms: Arabidopsis thaliana
Natural substrates and products: (S)-malate + NAD+ <=> oxaloacetate + NADH + H+
Cofactors: NAD+; NADH
Function: inverse correlation between mMDH and ascorbate content; physiological function (mMDH has a role in maximizing photorespiratory rate. The slow-growing mmdh1mmdh2 mutant has elevated leaf respiration rate in the dark and light, without loss of photosynthetic capacity, suggesting that mMDH normally uses NADH to reduce oxaloacetate to malate, which is then exported to the cytosol, rather than to drive mitochondrial respiration. Increased respiratory rate in leaves can account in part for the low net CO2 assimilation and slow growth rate of mmdh1mmdh2. Loss of mMDH also affects photorespiration with alterations in CO2 assimilation/intercellular CO2 at low CO2, and the light-dependent elevated concentration of photorespiratory metabolites); physiological function (mMDH has a role in maximizing the photorespiratory rate. The slow-growing mmdh1mmdh2 mutant has elevated leaf respiration rate in the dark and light, without loss of photosynthetic capacity, suggesting that mMDH normally uses NADH to reduce oxaloacetate to malate, which is then exported to the cytosol, rather than to drive mitochondrial respiration. Increased respiratory rate in leaves can account in part for the low net CO2 assimilation and slow growth rate of mmdh1mmdh2. Loss of mMDH also affects photorespiration with alterations in CO2 assimilation/intercellular CO2 at low CO2, and the light-dependent elevated concentration of photorespiratory metabolites)
Localisation: mitochondrion (highly expressed mMDH1 and lower expressed mMDH2 isoforms)
Source tissue: leaf (from long-daygrown plants)
Variants: construction of knockout single and double mutants, homozygous T-DNA insertion lines for single and double mutations, for the highly expressed mMDH1 and lower expressed mMDH2 isozymes, mmdh1mmdh2 mutant has no detectable mMDH activity but is viable, albeit small and slow growing. Quantitative proteome analysis of mitochondria shows changes in other mitochondrial NAD-linked dehydrogenases, indicating a reorganization of such enzymes in the mitochondrial matrix, phenotypes, overview. Complementation of mmdh1mmdh2 with an mMDH cDNA recovers mMDH activity, suppressed respiratory rate, ameliorated changes to photorespiration, and increases plant growth
Cloning: gene mmdh1, genotyping; gene mmdh2, genotyping

Goerisch, H.; Jany, K.D. Archaebacterial malate dehydrogenase: the amino-terminal sequence of the enzyme from Sulfolobus acidocaldarius is homologous to the eubacterial and eukaryotic malate dehydrogenases (1989), FEBS Lett., 247, 259-262.
Organisms: Sulfolobus acidocaldarius, Sulfolobus acidocaldarius DSM 639
Cofactors: NAD+ (the binding domain for NAD(H) is localized at the N-terminal part of the polypeptide chain) [Sulfolobus acidocaldarius]; NADH (the binding domain for NAD(H) is localized at the N-terminal part of the polypeptide chain) [Sulfolobus acidocaldarius]

Wrenger, C.; Mueller, I.B.; Butzloff, S.; Jordanova, R.; Lunev, S.; Groves, M.R. Crystallization and preliminary X-ray diffraction of malate dehydrogenase from Plasmodium falciparum (2012), Acta Crystallogr. Sect. F, 68, 659-662.
Organisms: Yarrowia lipolytica
Natural substrates and products: (S)-malate + NAD+ -> oxaloacetate + NADH + H+
Cofactors: NAD+
Function: evolution (the three different enzyme forms in cytosol, peroxisome and mitochondrion are encoded by three different genes in Saccharomyces cerevisiae, but by only two genes in Yarrowia lipolytica, where the second gene is differentiated into cytosolic and peroxisomal isozymes by alternative splicing, overview); malfunction (absence of either the peroxisomal or the cytosolic form of the MDH does not affect growth rate, irrespective of the carbon source); possible role for alternative splicing in the regulation of MDH compartmentalization in this yeast, gene YlMDH2 encodes the cytosolic and peroxisomal forms of MDH
Localisation: cytosol (gene YlMDH2 encodes the cytosolic and peroxisomal forms of MDH); mitochondrion; peroxisome (gene YlMDH2 encodes the cytosolic and peroxisomal forms of MDH)
Cloning: gene YlMDH1; gene YlMDH2, subject for alternative splicing, DNA and amino acid sequence determination and analysis, phylogenetic analysis, construction and generation of three different splicing variants of YlMDH2 and transcriptional regulation analysis, overview

Langelandsvik, A.S.; Steen, I.H.; Birkeland, N.K.; Lien, T. Properties and primary structure of a thermostable L-malate dehydrogenase from Archaeoglobus fulgidus (1997), Arch. Microbiol., 168, 59-67.
Organisms: Archaeoglobus fulgidus
Substrates and products: (S)-malate + NAD+ <=> oxaloacetate + NADH + H+ (the reduction of oxaloacetate with NADH is preferred. Malate is oxidized by NAD+ at 10% of the maximal velocity for the reduction of oxaloacetate with NADH. No oxidation of malate with NADP+ as coenzyme); oxaloacetate + NADH + H+ <=> (S)-malate + NAD+ (the reduction of oxaloacetate with NADH is preferred. Malate is oxidized by NAD+ at 10% of the maximal velocity for the reduction of oxaloacetate with NADH. Maximal activity with NADPH is 10% compared to the activity with NADH)
Cofactors: NAD+ (no oxidation of malate with NADP+ as coenzyme); NADH (maximal activity with NADPH is 10% compared to the activity with NADH); NADPH (maximal activity with NADPH is 10% compared to the activity with NADH)
Inhibitors (-): (S)-malate (product inhibitor); NADH (substrate inhibition); oxaloacetate (substrate inhibition)
Ki: 2 mM for (S)-malate (pH 8.0, 65°C)
KM: 0.024 mM for NADH (pH 8.0, 65°C, at 0.4 mM oxaloacetate); 0.043 mM for oxaloacetate (pH 8.0, 65°C, at 0.4 mM NADH)
Specific activity: 1.64 µmol/min/mg (pH 8.0, 65°C, cell extract); 4799 µmol/min/mg (pH 8.0, 65°C, purified enzyme)
Subunits: homodimer (2 * 35000, SDS-PAGE)
Molecular weight: 35000 Da (2 * 35000, SDS-PAGE); 70000 Da (gel filtration)
pH optimum: 7.6-8.2 (in both 50 mM Tricine-KOH and 50 mM potassium phosphate buffer); 8 (assay at)
Temperature optimum: 65 °C (assay at); 90 °C
Temperature range: 50-85 °C (between 50°C and 85°C the activity increases following the Arrhenius equation with a calculated activation energy of 61.6 kJ/mol)
pI: 4.5 (isoelectric focusing, pH 310)
Thermal stability: 90 °C (5 h, stable); 101 °C (half-life: more than 80 min. Marked stabilizing effect of 1 M K2HPO4 with an increase in thermostability of approximately 40% at 101°C); 102 °C (half-life: 30 min); 103 °C (half-life: 18 min)
Storage: 4°C, stable for several months under oxic conditions

Nava, G.; Laclette, J.P.; Bobes, R.; Carrero, J.C.; Reyes-Vivas, H.; Enriquez-Flores, S.; Mendoza-Hernandez, G.; Plancarte, A. Cloning, sequencing and functional expression of cytosolic malate dehydrogenase from Taenia solium: purification and characterization of the recombinant enzyme (2011), Exp. Parasitol., 128, 217-224.
Organisms: Taenia solium
Natural substrates and products: (S)-malate + NAD+ <=> oxaloacetate + NADH + H+; oxaloacetate + NADH + H+ <=> (S)-malate + NAD+
Substrates and products: no substrate: lactate
Cofactors: 3-acetylpyridine adenine dinucleotide (about 30% of the activity with NADH); no activity with NADPH; NAD+; NADH; NADH (specific for NADH)
Inhibitors (-): not inhibitory: praziquantel and albendazole
KM: 0.042 mM for NAD+ (pH 8.0, temperature not specified in the publication); 0.042 mM for NAD+ (pH 9.6, 22°C, recombinant enzyme); 0.044 mM for oxaloacetate (pH 8.0, temperature not specified in the publication); 0.044 mM for oxaloacetate (pH 8.0, 22°C, recombinant enzyme); 0.1 mM for (S)-malate (pH 8.0, temperature not specified in the publication); 0.1 mM for (S)-malate (pH 9.6, 22°C, recombinant enzyme); 0.167 mM for NADH (pH 8.0, temperature not specified in the publication); 0.167 mM for NADH (pH 8.0, 22°C, recombinant enzyme)
kcat: 47 s-1 for (S)-malate (pH 9.6, 22°C, recombinant enzyme); 47.4 s-1 for (S)-malate (pH 8.0, temperature not specified in the publication); 385 s-1 for NAD+ (pH 9.6, 22°C, recombinant enzyme); 385.6 s-1 for NAD+ (pH 8.0, temperature not specified in the publication); 665 s-1 for oxaloacetate (pH 8.0, 22°C, recombinant enzyme); 665.3 s-1 for oxaloacetate (pH 8.0, temperature not specified in the publication); 962 s-1 for NADH (pH 8.0, 22°C, recombinant enzyme); 962.7 s-1 for NADH (pH 8.0, temperature not specified in the publication)
kcat/KM: 474 mM-1 s-1 for (S)-malate (pH 8.0, temperature not specified in the publication); 474 mM-1 s-1 for (S)-malate (pH 9.6, 22°C, recombinant enzyme); 1510 mM-1 s-1 for oxaloacetate (pH 8.0, temperature not specified in the publication); 1880 mM-1 s-1 for NAD+ (pH 8.0, temperature not specified in the publication); 1880 mM-1 s-1 for NAD+ (pH 9.6, 22°C, recombinant enzyme); 5760 mM-1 s-1 for NADH (pH 8.0, temperature not specified in the publication); 5760 mM-1 s-1 for NADH (pH 8.0, 22°C, recombinant enzyme); 15100 mM-1 s-1 for oxaloacetate (pH 8.0, 22°C, recombinant enzyme)
Specific activity: 409 µmol/min/mg (pH 8.0, temperature not specified in the publication); 409 µmol/min/mg (purified recombinant enzyme, oxaloacetate reduction, pH 8.0, 22°C)
Localisation: cytosol
Subunits: x * 36517, cMDH, sequence calculation, x * 37340, C-terminally His-tagged cMDH, sequence calculation, x * 36000, His-tagged cMDH, SDS-PAGE; x * 36517, calculated, x * 36000, SDS-PAGE, recombinant protein
Molecular weight: 36000 Da (x * 36517, cMDH, sequence calculation, x * 37340, C-terminally His-tagged cMDH, sequence calculation, x * 36000, His-tagged cMDH, SDS-PAGE); 36000 Da (x * 36517, calculated, x * 36000, SDS-PAGE, recombinant protein); 36517 Da (x * 36517, cMDH, sequence calculation, x * 37340, C-terminally His-tagged cMDH, sequence calculation, x * 36000, His-tagged cMDH, SDS-PAGE); 36517 Da (x * 36517, calculated, x * 36000, SDS-PAGE, recombinant protein); 37340 Da (x * 36517, cMDH, sequence calculation, x * 37340, C-terminally His-tagged cMDH, sequence calculation, x * 36000, His-tagged cMDH, SDS-PAGE)
pH optimum: 7.6 (oxaloacetate reduction); 8; 9.6 (malate oxidation)
Temperature optimum: 22 °C (assay at room temperature)
pI: 8.1 (isoelectrofocusing); 8.1 (calculated and isoelectric focusing); 8.7 (sequence calculation)
pH stability: 7-8.5
Thermal stability: 5-40 °C (gradual decrease in activity above 40°C); 5-60 °C (purified His-tagged cMDH, high stability within this range); 20 °C (stable for at least 30 min); 37 °C (stable for at least 30 min); 50.5 °C (Tm, melting temperature); 78.5 °C (purified His-tagged cMDH, high stability within this range)
Cloning: cMDH, DNA and amino acid sequence determination and analysis, genetic structure, sequence comparisons, expression of N-terminal His-tagged cMDH in Escherichia coli strain BL21 (DE3) pLysS; expression in Escherichia coli
Purification: recombinant N-terminal His-tagged cMDH from Escherichia coli strain BL21(DE3) pLysS inclusion bodies by affinity chromatography to over 95% purity

Menckhoff, L.; Mielke-Ehret, N.; Buck, F.; Vuletic, M.; Luethje, S. Plasma membrane-associated malate dehydrogenase of maize (Zea mays L.) roots: native versus recombinant protein (2013), J. Proteomics, 80C, 66-77.
Organisms: Brassica oleracea, Spinacia oleracea, Zea mays, Zea mays Goldener Badischer Landmais
Natural substrates and products: (S)-malate + NAD+ <=> oxaloacetate + NADH + H+ [Spinacia oleracea, Zea mays, Brassica oleracea, Zea mays Goldener Badischer Landmais]; oxaloacetate + NADH + H+ <=> (S)-malate + NAD+ [Zea mays, Zea mays Goldener Badischer Landmais]
Cofactors: NAD+ [Spinacia oleracea, Zea mays, Brassica oleracea]; NADH [Spinacia oleracea, Zea mays, Brassica oleracea]
KM: 0.025 mM for NADH (pH 7.5, temperature not specified in the publication, native enzyme) [Zea mays]; 0.029 mM for NADH (pH 7.5, temperature not specified in the publication, recombinant enzyme) [Zea mays]; 0.126 mM for oxaloacetate (pH 7.5, temperature not specified in the publication, native enzyme) [Zea mays]; 0.289 mM for oxaloacetate (pH 7.5, temperature not specified in the publication, recombinant enzyme) [Zea mays]
Function: evolution (the plasma membrane-associated isozyme belongs belongs to the lactate dehydrogenase/MDH superfamily, MDH type 2 family) [Zea mays]; physiological function (besides its function in malate synthesis, MDH is responsible for the exchange of reducing equivalents between metabolic pathways in distinct cell compartments) [Spinacia oleracea, Zea mays, Brassica oleracea]
Localisation: cytosol [Zea mays]; plasma membrane (associated) [Spinacia oleracea, Zea mays, Brassica oleracea]; soluble [Zea mays]
Source tissue: inflorescence [Brassica oleracea]; leaf [Spinacia oleracea]; leaf (PM-associated MDH and soluble MDH isozymes) [Zea mays]; root (root isozymes) [Zea mays]; seed (PM-associated MDH isozyme) [Zea mays]
Subunits: x * 35000, recombinant enzyme, SDS-PAGE, x * 35560, plasma membrane-associated enzyme, sequence calculation [Zea mays]
Molecular weight: 35000 Da (x * 35000, recombinant enzyme, SDS-PAGE, x * 35560, plasma membrane-associated enzyme, sequence calculation) [Zea mays]; 35560 Da (x * 35000, recombinant enzyme, SDS-PAGE, x * 35560, plasma membrane-associated enzyme, sequence calculation) [Zea mays]
pH optimum: 7.4 (recombinant enzyme) [Zea mays]; 7.5 (assay at) [Spinacia oleracea, Brassica oleracea]
pI: 5.75 (plasma membrane-associated enzyme, sequence calculation) [Zea mays]; 6.8 (purified recombinant enzyme, isoelectric focussing) [Zea mays]
Cloning: from roots, expression as His-tagged enzyme in Escherichia coli strain BL21(DE3), subcloning in Escherichia coli strain DH5alpha [Zea mays]
Purification: native enzyme from leaves bound to plasma membranes by affinity chromatography [Spinacia oleracea]; native enzyme from leaves, and two isozymes from roots bound to plasma membranes by affinity chromatography, recombinant His-tagged enzyme from Escherichia coli strain BL21(DE3) by nickel affinity chromatography [Zea mays]; native two isozymes from inflorescences bound to plasma membranes by affinity chromatography [Brassica oleracea]

Wang, Z.; Wang, B.; Ge, Y.; Pan, W.; Wang, J.; Xu, L.; Liu, A.; Zhu, G. Expression and identification of a thermostable malate dehydrogenase from multicellular prokaryote Streptomyces avermitilis MA-4680 (2011), Mol. Biol. Rep., 38, 1629-1636.
Organisms: Streptomyces avermitilis, Streptomyces avermitilis MA-4680
Natural substrates and products: (S)-malate + NAD+ <=> oxaloacetate + NADH + H+ [Streptomyces avermitilis, Streptomyces avermitilis MA-4680]
Substrates and products: (S)-malate + NAD+ <=> oxaloacetate + NADH + H+ (1246fold preference for oxaloacetate reduction over L-malate oxidation) [Streptomyces avermitilis, Streptomyces avermitilis MA-4680]; the recombinant SaMDH may also use NADPH as a cofactor although it is a highly NAD(H)-specific enzyme. No activity with malate and NADP+ as substrates [Streptomyces avermitilis, Streptomyces avermitilis MA-4680]
Cofactors: the recombinant SaMDH may also use NADPH as a cofactor although it is a highly NAD(H)-specific enzyme, no activity with malate and NADP+ as substrates [Streptomyces avermitilis]; NAD+ [Streptomyces avermitilis]; NADH [Streptomyces avermitilis]
Metals and ions: Ca2+ (activates) [Streptomyces avermitilis]; Cu2+ (activates) [Streptomyces avermitilis]; Mg2+ (activates) [Streptomyces avermitilis]; Co2+ has no effect on the activity [Streptomyces avermitilis]; Na+ (activates) [Streptomyces avermitilis]; NH4+ (activates) [Streptomyces avermitilis]
Inhibitors (-): Hg2+ [Streptomyces avermitilis]; Mn2+ [Streptomyces avermitilis]; Ni2+ [Streptomyces avermitilis]; oxaloacetate (substrate inhibition) [Streptomyces avermitilis]; Zn2+ [Streptomyces avermitilis]
Ki: 1.27 mM for oxaloacetate (pH 8.0, 42°C) [Streptomyces avermitilis]
Subunits: x * 35000, SDS-PAGE, x * 34689, sequence calculation [Streptomyces avermitilis]
Molecular weight: 34689 Da (x * 35000, SDS-PAGE, x * 34689, sequence calculation) [Streptomyces avermitilis]; 35000 Da (x * 35000, SDS-PAGE, x * 34689, sequence calculation) [Streptomyces avermitilis]
pH optimum: 8 (recombinant enzyme) [Streptomyces avermitilis]
pH range: 7.5-9 (activity range) [Streptomyces avermitilis]
Temperature optimum: 42 °C (recombinant enzyme) [Streptomyces avermitilis]
Temperature range: 20-60 °C (activity range, profile overview) [Streptomyces avermitilis]
Thermal stability: 50 °C (purified recombinant enzyme, half-life is 160 min, recombinant enzyme) [Streptomyces avermitilis]; 55 °C (purified recombinant enzyme, stable below 55°C, loss of 18% activity after 10 min) [Streptomyces avermitilis]; 60 °C (purified recombinant enzyme, loss of 47% activity after 10 min) [Streptomyces avermitilis]; 65 °C (purified recombinant enzyme, loss of 80% activity after 10 min) [Streptomyces avermitilis]
Cloning: sequence comparisons, recombinant expression of His-tagged MDH in Escherichia coli strain Rosetta (DE3) [Streptomyces avermitilis]
Application: biotechnology (MDH is widely used in coenzyme regeneration, antigen immunoassays and bioreactors) [Streptomyces avermitilis]

Hadzi-Taskovic Sukalovic, V.; Vuletic, M.; Markovic, K.; Vucinic, Z. Cell wall-associated malate dehydrogenase activity from maize roots (2011), Plant Sci., 181, 465-470.
Organisms: Zea mays, Zea mays VA35
Natural substrates and products: (S)-malate + NAD+ <=> oxaloacetate + NADH + H+ [Zea mays, Zea mays VA35]
Cofactors: NAD+ [Zea mays]; NADH [Zea mays]
Metals and ions: phosphate (6.6% activation at 50 mM compared to Tris at 50 mM) [Zea mays]
Inhibitors (-): (S)-malate (24.2% substrate inhibition at 20 mM) [Zea mays]; 4-coumaric acid (13.4% inhibition at 0.1 mM) [Zea mays]; ATP (43.7% inhibition at 5 mM) [Zea mays]; Cu2+ (25% inhibition at 0.1 mM) [Zea mays]; ferulic acid (24.5% inhibition at 0.1 mM) [Zea mays]; oxaloacetate (27.4% substrate inhibition at 1 mM) [Zea mays]; Zn2+ (25% inhibition at 1 mM) [Zea mays]
Function: malfunction (exposure of maize plants to excess concentrations of Zn2+ and Cu2+ in the hydroponic solution inhibited lateral root growth, decreased malate dehydrogenase activity and changed isoform profiles) [Zea mays]; a significant decrease of both mass and elongation of maize roots and shoots, as well as loss of root turgor and completely repressed lateral root growth were demonstrated in 0.1 mM Cu2+ and 5 mM Zn2+ treatments, overview [Zea mays]
Localisation: cell wall (bound) [Zea mays]
Source tissue: root (much greater activity of cell wall-associated malate dehydrogenase in the intensively growing lateral roots compared to primary root with decreased growth rates) [Zea mays]
pH optimum: 7.5 (oxaloacetate reduction) [Zea mays]; 8.5 (L-malate oxidation) [Zea mays]
pH range: 5.5-8 (oxaloacetate reduction, 50% of maximal activity at pH 5.5, maximal activity at pH 7.5) [Zea mays]; 6-9 (malate oxidation, 10% of maximal activity at pH 6.0, maximal activity at pH 8.5) [Zea mays]
Temperature optimum: 30 °C (assay at) [Zea mays]

Hsieh, J.Y.; Chen, M.C.; Hung, H.C. Determinants of nucleotide-binding selectivity of malic enzyme (2011), PLoS ONE, 6, e25312.
Organisms: Homo sapiens
Natural substrates and products: (S)-malate + NAD+ <=> oxaloacetate + NADH + H+
Cofactors: NAD+; NADH
Function: malfunction (knockdown of MDH1 in young human dermal fibroblasts and the IMR90 human fibroblast cell line results in the appearance of significant cellular senescence features, including senescence-associated beta-galactosidase staining, flattened and enlarged morphology, increased population doubling time, and elevated p16INK4A and p21CIP1 protein levels. The NAD/NADH ratio is decreased by 90% in MDH1 knockdown dermal fibroblasts but only by about 30% in MDH2 knockdown dermal fibroblasts); physiological function (MDH1 plays a critical role in the cellular senescence of human fibroblasts. MDH1 is the major regulator of the cofactor NAD, the loss of which induces cellular senescence)
Localisation: cytosol (MDH1); mitochondrion (Mdh2)
Source tissue: fibroblast (dermal, activity of MDH1 is reduced in old human dermal fibroblasts); IMR-90 cell
pH optimum: 7.4 (assay at)
Temperature optimum: 25 °C (assay at)

Muccio, C.; Guida, V.; Di Petrillo, A.; Severino, V.; Di Maro, A. A novel malate dehydrogenase from Ceratonia siliqua L. seeds with potential biotechnological applications (2012), Protein J., 31, 667-673.
Organisms: Ceratonia siliqua
Natural substrates and products: (S)-malate + NAD+ <=> oxaloacetate + NADH + H+
Cofactors: NAD+; NADH
Inhibitors (-): Ca2+; Mg2+; no effect by NaCl
Specific activity: 188 µmol/min/mg (purified native enzyme, pH 8.5, 23-26°C, oxaloacetate reduction assay)
Source tissue: seed
Subunits: dimer (2 * 34000, SDS-PAGE)
Molecular weight: 34000 Da (2 * 34000, SDS-PAGE); 65000 Da (gel filtration)
pH optimum: 8 (oxaloacetate reduction)
Temperature optimum: 23-26 °C (assay at room temperature)
Stability: the enzymatic activity of MDHCs is stable even after absorption onto a PVDF membrane
Purification: native enzyme 478fold from seeds by ammonium sulfate fractionation, ion exchange chromatography, and gel filtration

Cendrin, F.; Chroboczek, J.; Zaccai, G.; Eisenberg, H.; Mevarech, M. Cloning, sequencing, and expression in Escherichia coli of the gene coding for malate dehydrogenase of the extremely halophilic archaebacterium Haloarcula marismortui (1993), Biochemistry, 32, 4308-4313.
Organisms: Haloarcula marismortui, Haloarcula marismortui DSM 3752
Substrates and products: oxaloacetate + NADH + H+ -> (S)-malate + NAD+ [Haloarcula marismortui, Haloarcula marismortui DSM 3752]; pyruvate + NADH + H+ -> (S)-lactate + NAD+ (wild-type enzyme shows no activity with pyruvate. Mutant enzyme R100Q has considerably higher specificity for pyruvate than for oxaloacetate) [Haloarcula marismortui, Haloarcula marismortui DSM 3752]
Cofactors: NADH [Haloarcula marismortui]
Metals and ions: NaCl (activation of the enzyme was obtained by increasing the salt concentration to 3 M NaCl) [Haloarcula marismortui]
KM: 0.7 mM for oxaloacetate (pH 7.0, temperature not specified in the publication, 4 M NaCl, wild-type enzyme) [Haloarcula marismortui]; 0.9 mM for oxaloacetate (pH 7.0, temperature not specified in the publication, 2 M NaCl, wild-type enzyme) [Haloarcula marismortui]; 2.2 mM for pyruvate (pH 7.0, temperature not specified in the publication, 0.15 M NaCl, mutant enzyme R100Q) [Haloarcula marismortui]; 2.2 mM for pyruvate (pH 7.0, temperature not specified in the publication, 2 M NaCl, mutant enzyme R100Q) [Haloarcula marismortui]; 2.9 mM for pyruvate (pH 7.0, temperature not specified in the publication, 4 M NaCl, mutant enzyme R100Q) [Haloarcula marismortui]; 21.8 mM for oxaloacetate (pH 7.0, temperature not specified in the publication, 4 M NaCl, mutant enzyme R100Q) [Haloarcula marismortui]; 29.4 mM for oxaloacetate (pH 7.0, temperature not specified in the publication, 2 M NaCl, mutant enzyme R100Q) [Haloarcula marismortui]
kcat: 0.3 s-1 for oxaloacetate (pH 7.0, temperature not specified in the publication, 4 M NaCl, mutant enzyme R100Q) [Haloarcula marismortui]; 2 s-1 for oxaloacetate (pH 7.0, temperature not specified in the publication, 2 M NaCl, mutant enzyme R100Q) [Haloarcula marismortui]; 2.1 s-1 for pyruvate (pH 7.0, temperature not specified in the publication, 2 M NaCl, mutant enzyme R100Q) [Haloarcula marismortui]; 3.5 s-1 for pyruvate (pH 7.0, temperature not specified in the publication, 4 M NaCl, mutant enzyme R100Q) [Haloarcula marismortui]; 6-9 s-1 for oxaloacetate (pH 7.0, temperature not specified in the publication, 4 M NaCl, wild-type enzyme) [Haloarcula marismortui]; 12.3 s-1 for pyruvate (pH 7.0, temperature not specified in the publication, 0.15 M NaCl, mutant enzyme R100Q) [Haloarcula marismortui]; 197 s-1 for oxaloacetate (pH 7.0, temperature not specified in the publication, 2 M NaCl, wild-type enzyme) [Haloarcula marismortui]
kcat/KM: 0.0014 mM-1 s-1 for oxaloacetate (pH 7.0, temperature not specified in the publication, 4 M NaCl, mutant enzyme R100Q) [Haloarcula marismortui]; 0.007 mM-1 s-1 for oxaloacetate (pH 7.0, temperature not specified in the publication, 2 M NaCl, mutant enzyme R100Q) [Haloarcula marismortui]; 1 mM-1 s-1 for pyruvate (pH 7.0, temperature not specified in the publication, 2 M NaCl, mutant enzyme R100Q) [Haloarcula marismortui]; 1.2 mM-1 s-1 for pyruvate (pH 7.0, temperature not specified in the publication, 4 M NaCl, mutant enzyme R100Q) [Haloarcula marismortui]; 5.6 mM-1 s-1 for pyruvate (pH 7.0, temperature not specified in the publication, 0.15 M NaCl, mutant enzyme R100Q) [Haloarcula marismortui]; 100 mM-1 s-1 for oxaloacetate (pH 7.0, temperature not specified in the publication, 4 M NaCl, wild-type enzyme) [Haloarcula marismortui]; 200 mM-1 s-1 for oxaloacetate (pH 7.0, temperature not specified in the publication, 2 M NaCl, wild-type enzyme) [Haloarcula marismortui]
Variants: R100Q (the mutant enzyme has considerably higher specificity for pyruvate than for oxaloacetate. Whereas the Km value for pyruvate is increased about 2fold, that for oxaloacetate increases 30fold. The R100Q mutant is not subjected to substrate inhibition, at least not at substrate concentrations up to 30 mM, and the highest kcat value is obtained at the lowest salt concentration used (0.15 M NaCl)) [Haloarcula marismortui]
Subunits: x * 32638, calculated from sequence [Haloarcula marismortui]
Molecular weight: 32638 Da (x * 32638, calculated from sequence) [Haloarcula marismortui]
pH optimum: 8 (assay at) [Haloarcula marismortui]
Cloning: cloned with the Escherichia coli expression vector pET11a, large amounts of a soluble but inactive form of the enzyme are produced upon its induction [Haloarcula marismortui]
Purification: recombinant enzyme [Haloarcula marismortui]

Enzyme: EC 1.1.1.37: (S)-malate dehydrogenase (NAD+, oxaloacetate-forming).
Matsuda 2010, Names used: cytosolic MDH; mitochondrial malate dehydrogenase; mMDH
Yao 2011a, Protein: A3DSX0 (A3DSX0: gene MdcyMDH)
Yao 2011a, Names used: cyMDH; cytosolic malate dehydrogenase; cytosolic NAD-dependent malate dehydrogenase
Keighron 2010, Names used: malate dehydrogenase
Yao 2011b, Protein: A3DSX0 (Orin apple)
Yao 2011b, Names used: cyMDH; cytosolic malate dehydrogenase; cytosolic NAD-dependent malate dehydrogenase; L-malate:NAD-oxidoreductase
Tomaz 2010, Protein: At3g15020 (Q9LKA3), At1g53240 (Q9ZP06) (At3g15020 (Q9LKA3): mMDH2; isozymes mMDH1 and mMDH2, eight genes encoding isoforms of NAD-dependent MDH; At1g53240 (Q9ZP06): mMDH1; isozymes mMDH1 and mMDH2, eight genes encoding isoforms of NAD-dependent MDH)
Tomaz 2010, Names used: mitochondrial malate dehydrogenase; mitochondrial MDH; mMDH; NAD-dependent MDH; NAD-MDH
Goerisch 1989, Protein: mdh (P11386) [Sulfolobus acidocaldarius, Sulfolobus acidocaldarius DSM 639]
Wrenger 2012, Protein: YALI0_E14190g (Q6C5X9), YALI0_D16753g (Q6C8V3) (YALI0_E14190g (Q6C5X9): gene YlMDH2; several strains, overview, gene YALI0E14190g or YlMDH2; YALI0_D16753g (Q6C8V3): isozyme YlMDH1; gene YALI0D16753g or YlMDH1)
Wrenger 2012, Names used: YlMdh2p
Langelandsvik 1997, Protein: mdh (O08349)
Nava 2011, Protein: MDH (F1C7I4)
Nava 2011, Names used: cMDH; cytosolic malate dehydrogenase
Menckhoff 2013, Protein: two isozymes [Brassica oleracea]
Wang 2011, Names used: MDH [Streptomyces avermitilis]
Hsieh 2011, Names used: Mdh1; MDH2
Muccio 2012, Names used: L-malate-NAD oxidoreductase; L-MDH
Cendrin 1993, Protein: mdh (Q07841) [Haloarcula marismortui, Haloarcula marismortui DSM 3752]